insulin
KEGG ortholog K04526
Symbol: INS

## Pathways
* MAPK signaling pathway (map04010)
* Ras signaling pathway (map04014)
* Rap1 signaling pathway (map04015)
* cGMP-PKG signaling pathway (map04022)
* HIF-1 signaling pathway (map04066)
* FoxO signaling pathway (map04068)
* Phospholipase D signaling pathway (map04072)
* Hormone signaling (map04081)
* Oocyte meiosis (map04114)
* Autophagy - animal (map04140)
* mTOR signaling pathway (map04150)
* PI3K-Akt signaling pathway (map04151)
* AMPK signaling pathway (map04152)
* Longevity regulating pathway (map04211)
* Longevity regulating pathway - multiple species (map04213)
* Regulation of actin cytoskeleton (map04810)
* Insulin signaling pathway (map04910)
* Insulin secretion (map04911)
* Ovarian steroidogenesis (map04913)
* Progesterone-mediated oocyte maturation (map04914)
* Prolactin signaling pathway (map04917)
* Regulation of lipolysis in adipocytes (map04923)
* Type II diabetes mellitus (map04930)
* Insulin resistance (map04931)
* Non-alcoholic fatty liver disease (map04932)
* Type I diabetes mellitus (map04940)
* Maturity onset diabetes of the young (map04950)
* Aldosterone-regulated sodium reabsorption (map04960)
* Alzheimer disease (map05010)
* Prostate cancer (map05215)
* Diabetic cardiomyopathy (map05415)

## Diseases
* Type 1 diabetes mellitus (H00408)
* Maturity onset diabetes of the young (MODY) (H00410)
* Permanent neonatal diabetes mellitus (H00512)
* Hyperproinsulinemia (H03052)

## Functional classification
* KEGG Orthology (KO) > Brite Hierarchies > Protein families: signaling and cellular processes > Cytokines and neuropeptides
* Cytokines and neuropeptides > Neuropeptides > Unclassified

## Genes in model organisms
* Homo sapiens (human): INS
* Mus musculus (house mouse): Ins1, Ins2
* Drosophila melanogaster (fruit fly): Ilp3, Ilp1, Ilp5, Ilp4, Ilp2
* Rattus norvegicus (rat): Ins1, Ins2
* Danio rerio (zebrafish): LOC100534937, ins, insb

## References
* Lizcano JM and Alessi DR. The insulin signalling pathway. Curr Biol 12:R236-8 (2002) doi:10.1016/S0960-9822(02)00777-7
* Sawa T et al. Molecular cloning and DNA sequence analysis of preproinsulin genes in the NON mouse, an animal model of human non-obese, non-insulin-dependent diabetes mellitus. J Mol Endocrinol 5:61-7 (1990) PMID:2397023
